Curated chemical-gene interactions, Comparative Toxicogenomics Database
Organism: Neocaridina davidi

Interactions in context:
- the compound binds to and results in increased activity of ECR protein (PMID 31549662)
- methoxyfenozide inhibits the reaction [the compound binds to and results in increased activity of ECR protein] (PMID 31549662)
- N-4-chlorobenzoyl-N'-benzoyl-N'-tert-butylhydrazine inhibits the reaction [the compound binds to and results in increased activity of ECR protein] (PMID 31549662)
- tebufenozide inhibits the reaction [the compound binds to and results in increased activity of ECR protein] (PMID 31549662)

Compound: 20-hydroxylecdysone (MeSH C558549)
